Tyrosine Biosynthesis (SMP0000826, PW000806)

Organism: Escherichia coli
Category: Metabolite Pathway / Metabolic

Description
Tyrosine is one of the amino acid used in protein synthesis. The tyrosine biosynthesis pathways is connected with the chorismate biosynthesis pathway. Chorismate biosynthesis produce the chorismate, which can further be converted to prephenate by T-protein. Combined with cofactor, NAD, prephenate has been further converted to 4-Hydroxyphenylpyruvic acid by T-protein with generated NADH and carbon dioxide. Tyrosine aminotransferase catalyzes 4-Hydroxyphenylpyruvic acid to tyrosine, and also converts glutamic acid to oxoglutaric acid. Tyrosine will be further catalyzed into various molecules such as 2-iminoacetate, p-Cresol, 5'Deoxyadenosine and L-Methionine; or it will be exported from cell via the lysine exporter.

Reactions and transport
1. O-Phosphotyrosine + Water => L-Tyrosine + Phosphate; enzyme: phosphoanhydride phosphorylase (appA)
2. Transport: L-Tyrosine [Cytosol] => L-Tyrosine [Periplasmic Space]; transporter: Uncharacterized protein YbjE (lysO)
3. L-Tyrosine + NADPH + S-Adenosylmethionine => p-Cresol + 2-iminoacetate + Hydrogen Ion + NADP + 5'-Deoxyadenosine + L-Methionine; enzyme: Dehydroglycine synthase (thiH); EC 4.1.99.19
4. Chorismate => Prephenate; enzyme: chorismate mutase:tyrA (tyrA); EC 5.4.99.5
5. Prephenate + NAD => NADH + Carbon dioxide + 4-Hydroxyphenylpyruvic acid; enzyme: chorismate mutase:tyrA (tyrA)
6. L-Glutamic acid + 4-Hydroxyphenylpyruvic acid => Oxoglutaric acid + L-Tyrosine; enzyme: tyrosine aminotransferase (tyrB); EC 2.6.1.57

Linked pathways
Chorismate Biosynthesis (SMP0000836) via Chorismate

Proteins
T-protein (tyrA, P07023); Dehydroglycine synthase (thiH, P30140); Aromatic-amino-acid aminotransferase (tyrB, P04693); phosphoanhydride phosphorylase (appA, P07102); Uncharacterized protein YbjE (lysO, P75826)

Metabolites
2-iminoacetate; 4-Hydroxyphenylpyruvic acid; 5'-Deoxyadenosine; Carbon dioxide; Chorismate; Hydrogen Ion; L-Glutamic acid; L-Methionine; L-Tyrosine; NAD; NADH; NADP; NADPH; O-Phosphotyrosine; Oxoglutaric acid; Phosphate; Prephenate; S-Adenosylmethionine; Water; p-Cresol

References
PMID 15983, PMID 3096379, PMID 26346938, PMID 6396419, PMID 9205837, PMID 9278503, PMID 3521591, PMID 3907634, PMID 3308851, PMID 8905232, PMID 16738553, PMID 8432721, PMID 8265357, PMID 2168385, PMID 3038201, PMID 1658595